Target: PSMB3
Organism: Homo sapiens
Identifier: P49720
Protein name: Proteasome subunit beta type-3

Regulation collected from pathway and interaction resources:
- PLK1 (Serine/threonine-protein kinase PLK1) acts on PSMB3 [HPRD, PhosphoPoint, SPIKE; PMID 11205743, 16189514]
- Signalling regulators without a cited paper, each inhibits PSMB3: SNCA [Wang]
- E2F4 (Transcription factor E2F4) regulates transcription of PSMB3 [HTRIdb; PMID 17531812]
- MYC (Myc proto-oncogene protein) regulates transcription of PSMB3 [ENCODE-proximal, HTRIdb; PMID 18414489]
- Small molecules without a cited paper, each acts on PSMB3: 11556711, 25183872, 387447 [CancerDrugsDB]
- Binding partners, no direction known: POMP [HINT, IntAct, Lit-BM-17, SPIKE, Wang; PMID 17948026, 33961781, 35271311, 38600324, 25416956, 17189198]; PSMA1 [HINT, Macrophage, Wang; PMID 25599644, 29568061, 33961781, 9419215]; PSMA2 [HINT, Macrophage, SPIKE, Wang; PMID 12376572, 15887188, 25599644, 26133119, 27342858, 27428775, 27493187, 27791164, 28292943, 28541292, 29167449, 29636472, 30479383, 31283222, 31292253, 31473102, 32134919, 32783951, 33961781, 34045234, 34228444, 34548400, 34702852, 34711951, 35264557, 35271311, 35477760, 35858375, 38097652, 38600324, 9419215, 17145710]; PSMA3 [Macrophage, Wang; PMID 9419215]; PSMA4 [HINT, Macrophage, Wang; PMID 25599644, 26133119, 27342858, 27428775, 27493187, 27791164, 28292943, 28541292, 29167449, 29636472, 30479383, 31283222, 31292253, 31473102, 32134919, 32783951, 33961781, 34045234, 34228444, 34548400, 34702852, 34711951, 35264557, 35271311, 35477760, 35858375, 38097652, 38600324, 9419215]; PSMA5 [HINT, Macrophage, Wang; PMID 33961781, 35271311, 9419215]; PSMA6 [HINT, Macrophage, Wang; PMID 17948026, 33961781, 9419215]; PSMA7 [HINT, IntAct, Lit-BM-17, Macrophage, SPIKE, Wang; PMID 17948026, 33961781, 35271311, 9419215]; PSMB1 [HINT, HPRD, IntAct, Lit-BM-17, Macrophage, SPIKE, Wang; PMID 14733938, 17506986, 17948026, 25599644, 26133119, 27342858, 27428775, 27493187, 27791164, 28541292, 29167449, 29636472, 30479383, 31283222, 31292253, 31473102, 32134919, 32783951, 33961781, 34045234, 34228444, 34548400, 34702852, 35271311, 35477760, 35858375, 38097652, 38600324, 9419215, 17145710]; PSMB10 [HINT, IntAct, Lit-BM-17, Macrophage, Wang; PMID 14733938, 17506986, 17948026, 29167449, 31283222, 33961781, 34045234, 34228444, 9419215]; PSMB2 [HINT, HPRD, IntAct, Lit-BM-17, Macrophage, SPIKE, Wang; PMID 14733938, 17506986, 17948026, 25599644, 26133119, 27342858, 27428775, 27493187, 27791164, 28292943, 28541292, 29167449, 29636472, 30479383, 31283222, 31292253, 31473102, 32134919, 32783951, 33961781, 34045234, 34228444, 34548400, 34702852, 34711951, 35264557, 35271311, 35477760, 35858375, 38097652, 38600324, 9419215, 17145710]; PSMB4 [HINT, Lit-BM-17, Macrophage, Wang; PMID 17948026, 33961781, 26186194, 9419215]; PSMB5 [HINT, HPRD, IntAct, Lit-BM-17, Macrophage, SPIKE, Wang; PMID 14733938, 17948026, 25599644, 26133119, 27342858, 27428775, 27493187, 27791164, 28541292, 29636472, 30479383, 31292253, 31473102, 32134919, 32783951, 33961781, 34548400, 34702852, 35477760, 35858375, 38097652, 38600324, 9419215, 17145710]; PSMB6 [HINT, Macrophage, Wang; PMID 17948026, 33961781, 9419215]; PSMB7 [HINT, HPRD, IntAct, Lit-BM-17, Macrophage, SPIKE, Wang; PMID 14733938, 17948026, 25599644, 26133119, 27342858, 27428775, 27493187, 27791164, 28292943, 28541292, 29636472, 30479383, 31292253, 31473102, 32134919, 32783951, 33961781, 34548400, 34702852, 34711951, 35264557, 35271311, 35477760, 35858375, 38097652, 38600324, 26186194, 9419215, 17145710]; PSMB8 [HINT, Macrophage, Wang; PMID 17948026, 29167449, 31283222, 33961781, 34045234, 34228444, 9419215]; PSMB9 [HINT, Macrophage, Wang; PMID 30833792, 33961781, 9419215]; PSMC1 [HINT, Macrophage, Wang; PMID 33961781, 35271311, 15653075, 9620878, 9741626]; PSMC2 [HINT, Macrophage, Wang; PMID 33961781, 35271311, 15653075, 9620878, 9741626]; PSMC3 [HINT, Macrophage, Wang; PMID 33961781, 35271311, 15653075, 9620878, 9741626]; PSMC4 [Macrophage, Wang; PMID 15653075, 9620878, 9741626]; PSMC5 [HINT, Macrophage, Wang; PMID 33961781, 35271311, 15653075, 9620878, 9741626]; PSMC6 [HINT, Macrophage, Wang; PMID 27342858, 33961781, 35271311, 15653075, 9620878, 9741626]; PSMD1 [HINT, Macrophage, Wang; PMID 33961781, 35271311, 15653075, 9620878, 9741626]; PSMD11 [HINT, Macrophage, Wang; PMID 33961781, 35271311, 15653075, 9620878, 9741626]; PSMD13 [HINT, Macrophage, Wang; PMID 33961781, 35271311, 15653075, 9620878, 9741626]; PSMD2 [Macrophage, Wang; PMID 15653075, 9620878, 9741626]; PSMD3 [HINT, Macrophage, Wang; PMID 33961781, 35271311, 15653075, 9620878, 9741626]; PSMD4 [Macrophage, Wang; PMID 15653075, 9620878, 9741626]; PSMD5 [Macrophage, Wang; PMID 15653075, 9620878, 9741626]
- Binding partners, no direction known: PSMD6 [HINT, IntAct, Macrophage, SPIKE, Wang; PMID 17353931, 33961781, 35271311, 15653075, 9620878, 9741626, 17145710]; PSMD7 [Macrophage, Wang; PMID 15653075, 9620878, 9741626]; PSMD8 [Macrophage, Wang; PMID 15653075, 9620878, 9741626]; PSME1 [HINT, Macrophage, Wang; PMID 33961781, 35271311, 15653075]; PSME2 [Macrophage, Wang; PMID 15653075]; PSME4 [HINT, Wang; PMID 33961781, 35271311]; TRIM27 [HuRI, IntAct; PMID 25416956, 32296183]; UCHL5 [HINT, Wang; PMID 18922472, 19490896, 19615732, 35271311]

Intercellular roles and location: intracellular